Dihydrotestosterone
Pimephales promelas, Comparative Toxicogenomics Database, MeSH D013196

Dihydrotestosterone binds to protein:
- AR (PMID 15597887)

Dihydrotestosterone results in increased expression of mRNA:
- AR (PMID 22846149)

Interactions in context:
- bisphenol A inhibits the reaction [Dihydrotestosterone results in increased expression of AR mRNA] (PMID 22846149)
- Dihydrotestosterone inhibits the reaction [Estradiol binds to ESR1 protein] (PMID 19022364)
